Dvl3 (MGI:MGI:108100)
GO-CAM causal activity model. Organism: Mus musculus.

Annotated activities:
- Dvl3 acts causally upstream of or within Wnt signaling pathway, planar cell polarity pathway (part of neural tube closure) [PMID 19008950]
- Dvl3 acts causally upstream of or within outflow tract septum morphogenesis [PMID 19008950]
- Dvl3 acts causally upstream of or within Wnt signaling pathway, planar cell polarity pathway (occurs in cochlea; occurs in auditory hair cell) [PMID 19008950]
- Dvl3 acts causally upstream of or within heart morphogenesis [PMID 19008950]
- Dvl3 acts causally upstream of or within cochlea morphogenesis [PMID 19008950]
- Dvl3 has protein binding; input G3bp1 [PMID 21652632]
- Dvl3 has protein binding; input Vangl1 [PMID 15456783]
- Dvl3 has protein binding; input Vangl2 [PMID 15456783]
Other statements:
- Dvl3 (located in cytoplasm (part of embryo)) [PMID 17005174]